Ozone (part 30 of 32)
Mus musculus, Comparative Toxicogenomics Database, MeSH D010126

- [Air Pollutants results in increased abundance of [Ozone co-treated with Soot]] which results in increased expression of TRIP13 mRNA (PMID 34911549)
- [Air Pollutants results in increased abundance of Ozone] which results in increased expression of TRIP13 mRNA (PMID 24381131, 27106289, 34911549)
- [Air Pollutants results in increased abundance of [Ozone co-treated with Soot]] which results in increased expression of TRMT10B mRNA (PMID 34911549)
- [Air Pollutants results in increased abundance of [Ozone co-treated with Soot]] which results in increased expression of TRMT44 mRNA (PMID 34911549)
- [Air Pollutants results in increased abundance of [Ozone co-treated with Soot]] which results in increased expression of TRMT6 mRNA (PMID 34911549)
- [Air Pollutants results in increased abundance of [Ozone co-treated with Soot]] which results in increased expression of TRMT61A mRNA (PMID 34911549)
- [Air Pollutants results in increased abundance of Ozone] which results in increased expression of TRMT61A mRNA (PMID 34911549)
- [Air Pollutants results in increased abundance of Ozone] which results in decreased expression of TRNP1 mRNA (PMID 34911549)
- [Air Pollutants results in increased abundance of [Ozone co-treated with Soot]] which results in increased expression of TROAP mRNA (PMID 34911549)
- [Air Pollutants results in increased abundance of Ozone] which results in increased expression of TROAP mRNA (PMID 34911549)
- [Air Pollutants results in increased abundance of [Ozone co-treated with Soot]] which results in decreased expression of TRP53INP1 mRNA (PMID 34911549)
- 3-(4-t-butylphenyl)-N-(2,3-dihydrobenzo(b)(1,4)dioxin-6-yl)acrylamide inhibits the reaction [Ozone results in increased expression of TRPA1 protein] (PMID 35928613)
- A 967079 inhibits the reaction [Ozone results in increased expression of TRPA1 protein] (PMID 35928613)
- TRPA1 affects the susceptibility to Ozone (PMID 20008466)
- [Air Pollutants results in increased abundance of [Ozone co-treated with Soot]] which results in decreased expression of TRPC3 mRNA (PMID 34911549)
- [Air Pollutants results in increased abundance of Ozone] which results in decreased expression of TRPC3 mRNA (PMID 27106289)
- [Air Pollutants results in increased abundance of [Ozone co-treated with Soot]] which results in decreased expression of TRPC6 mRNA (PMID 34911549)
- 3-(4-t-butylphenyl)-N-(2,3-dihydrobenzo(b)(1,4)dioxin-6-yl)acrylamide inhibits the reaction [Ozone results in increased expression of TRPV1 protein] (PMID 35928613)
- A 967079 inhibits the reaction [Ozone results in increased expression of TRPV1 protein] (PMID 35928613)
- Melatonin inhibits the reaction [[Ovalbumin co-treated with Ozone] results in increased expression of TRPV1 protein] (PMID 34146326)
- [Ovalbumin co-treated with Ozone] results in increased expression of TRPV1 protein (PMID 34146326)
- [Air Pollutants results in increased abundance of [Ozone co-treated with Soot]] which results in decreased expression of TRPV2 mRNA (PMID 34911549)
- [Air Pollutants results in increased abundance of Ozone] which results in increased expression of TRPV3 mRNA (PMID 27106289)
- [Air Pollutants results in increased abundance of [Ozone co-treated with Soot]] which results in decreased expression of TRPV4 mRNA (PMID 34911549)
- [Air Pollutants results in increased abundance of Ozone] which results in decreased expression of TRPV4 mRNA (PMID 34911549)
- [Air Pollutants results in increased abundance of [Ozone co-treated with Soot]] which results in increased expression of TSC2 mRNA (PMID 34911549)
- [Air Pollutants results in increased abundance of [Ozone co-treated with Soot]] which results in decreased expression of TSC22D3 mRNA (PMID 34911549)
- [Air Pollutants results in increased abundance of Ozone] which results in decreased expression of TSC22D3 mRNA (PMID 27106289, 34911549)
- [Air Pollutants results in increased abundance of [Ozone co-treated with Soot]] which results in increased expression of TSGA10 mRNA (PMID 34911549)
- [Air Pollutants results in increased abundance of Ozone] which results in increased expression of TSHB mRNA (PMID 27106289)
- [Air Pollutants results in increased abundance of Ozone] which results in decreased expression of TSKU mRNA (PMID 34911549)
- [Air Pollutants results in increased abundance of [Ozone co-treated with Soot]] which results in increased expression of TSLP mRNA (PMID 34911549)
- [Air Pollutants results in increased abundance of [Ozone co-treated with Soot]] which results in increased expression of TSLP protein (PMID 34911549)
- [Air Pollutants results in increased abundance of Ozone] which results in increased expression of TSLP mRNA (PMID 34911549)
- [Soot co-treated with Ozone] results in increased expression of TSLP mRNA (PMID 36303316)
- Vitamin E inhibits the reaction [Ozone results in increased expression of TSLP protein] (PMID 30090343)
- [Air Pollutants results in increased abundance of Ozone] which results in increased expression of TSN mRNA (PMID 34911549)
- [Air Pollutants results in increased abundance of [Ozone co-treated with Soot]] which results in increased expression of TSNAXIP1 mRNA (PMID 34911549)
- [Air Pollutants results in increased abundance of [Ozone co-treated with Soot]] which results in increased expression of TSPAN11 mRNA (PMID 34911549)
- [Air Pollutants results in increased abundance of Ozone] which results in increased expression of TSPAN11 mRNA (PMID 34911549)
- [Air Pollutants results in increased abundance of [Ozone co-treated with Soot]] which results in decreased expression of TSPAN12 mRNA (PMID 34911549)
- [Air Pollutants results in increased abundance of [Ozone co-treated with Soot]] which results in decreased expression of TSPAN13 mRNA (PMID 34911549)
- [Air Pollutants results in increased abundance of Ozone] which results in decreased expression of TSPAN13 mRNA (PMID 34911549)
- [Air Pollutants results in increased abundance of [Ozone co-treated with Soot]] which results in decreased expression of TSPAN18 mRNA (PMID 34911549)
- [Air Pollutants results in increased abundance of Ozone] which results in decreased expression of TSPAN18 mRNA (PMID 34911549)
- [Air Pollutants results in increased abundance of [Ozone co-treated with Soot]] which results in decreased expression of TSPAN32 mRNA (PMID 34911549)
- [Air Pollutants results in increased abundance of [Ozone co-treated with Soot]] which results in increased expression of TSPAN4 mRNA (PMID 34911549)
- [Air Pollutants results in increased abundance of Ozone] which results in increased expression of TSPAN4 mRNA (PMID 34911549)
- [Air Pollutants results in increased abundance of [Ozone co-treated with Soot]] which results in decreased expression of TSPAN7 mRNA (PMID 34911549)
- [Air Pollutants results in increased abundance of Ozone] which results in decreased expression of TSPAN7 mRNA (PMID 34911549)
- [Air Pollutants results in increased abundance of [Ozone co-treated with Soot]] which results in decreased expression of TSPYL2 mRNA (PMID 34911549)
- [Air Pollutants results in increased abundance of Ozone] which results in decreased expression of TSPYL2 mRNA (PMID 34911549)
- [Air Pollutants results in increased abundance of [Ozone co-treated with Soot]] which results in decreased expression of TSPYL3 mRNA (PMID 34911549)
- [Air Pollutants results in increased abundance of [Ozone co-treated with Soot]] which results in increased expression of TSPYL5 mRNA (PMID 34911549)
- [Air Pollutants results in increased abundance of [Ozone co-treated with Soot]] which results in increased expression of TSR1 mRNA (PMID 34911549)
- [Air Pollutants results in increased abundance of Ozone] which results in decreased expression of TSR2 mRNA (PMID 27106289)
- [Air Pollutants results in increased abundance of [Ozone co-treated with Soot]] which results in increased expression of TSSC4 mRNA (PMID 34911549)
- [Air Pollutants results in increased abundance of Ozone] which results in decreased expression of TSTD1 mRNA (PMID 34911549)
- [Air Pollutants results in increased abundance of [Ozone co-treated with Soot]] which results in decreased expression of TTBK2 mRNA (PMID 34911549)
- [Air Pollutants results in increased abundance of [Ozone co-treated with Soot]] which results in decreased expression of TTC14 mRNA (PMID 34911549)
- [Air Pollutants results in increased abundance of [Ozone co-treated with Soot]] which results in increased expression of TTC22 mRNA (PMID 34911549)
- [Air Pollutants results in increased abundance of [Ozone co-treated with Soot]] which results in decreased expression of TTC28 mRNA (PMID 34911549)
- [Air Pollutants results in increased abundance of Ozone] which results in decreased expression of TTC28 mRNA (PMID 34911549)
- [Air Pollutants results in increased abundance of [Ozone co-treated with Soot]] which results in increased expression of TTC32 mRNA (PMID 34911549)
- [Air Pollutants results in increased abundance of [Ozone co-treated with Soot]] which results in increased expression of TTC36 mRNA (PMID 34911549)
- [Air Pollutants results in increased abundance of [Ozone co-treated with Soot]] which results in increased expression of TTC39D mRNA (PMID 34911549)
- [Air Pollutants results in increased abundance of Ozone] which results in increased expression of TTC39D mRNA (PMID 34911549)
- [Air Pollutants results in increased abundance of [Ozone co-treated with Soot]] which results in increased expression of TTC9 mRNA (PMID 34911549)
- [Air Pollutants results in increased abundance of [Ozone co-treated with Soot]] which results in increased expression of TTF2 mRNA (PMID 34911549)
- [Air Pollutants results in increased abundance of Ozone] which results in increased expression of TTF2 mRNA (PMID 34911549)
- [Air Pollutants results in increased abundance of [Ozone co-treated with Soot]] which results in increased expression of TTK mRNA (PMID 34911549)
- [Air Pollutants results in increased abundance of Ozone] which results in increased expression of TTK mRNA (PMID 27106289, 34911549)
- [Air Pollutants results in increased abundance of [Ozone co-treated with Soot]] which results in increased expression of TTLL12 mRNA (PMID 34911549)
- [Air Pollutants results in increased abundance of Ozone] which results in increased expression of TTLL12 mRNA (PMID 34911549)
- [Air Pollutants results in increased abundance of Ozone] which results in decreased expression of TTLL6 mRNA (PMID 27106289)
- TTPA protein affects the reaction [Ozone results in increased expression of TUBA1C mRNA] (PMID 19555225)
- TTPA protein affects the reaction [Ozone results in increased expression of UHRF1 mRNA] (PMID 19555225)
- [Air Pollutants results in increased abundance of Ozone] which results in decreased expression of TTYH1 mRNA (PMID 27106289)
- [Air Pollutants results in increased abundance of Ozone] which results in increased expression of TTYH1 mRNA (PMID 27106289)
- [Air Pollutants results in increased abundance of [Ozone co-treated with Soot]] which results in increased expression of TUBA1B mRNA (PMID 34911549)
- [Air Pollutants results in increased abundance of [Ozone co-treated with Soot]] which results in increased expression of TUBA1C mRNA (PMID 34911549)
- [Air Pollutants results in increased abundance of [Ozone co-treated with Soot]] which results in decreased expression of TUBB1 mRNA (PMID 34911549)
- [Air Pollutants results in increased abundance of Ozone] which results in decreased expression of TUBB1 mRNA (PMID 34911549)
- [Air Pollutants results in increased abundance of [Ozone co-treated with Soot]] which results in increased expression of TUBB3 mRNA (PMID 34911549)
- [Air Pollutants results in increased abundance of Ozone] which results in increased expression of TUBB3 mRNA (PMID 34911549)
- [Air Pollutants results in increased abundance of [Ozone co-treated with Soot]] which results in decreased expression of TUBB4A mRNA (PMID 34911549)
- [Air Pollutants results in increased abundance of Ozone] which results in decreased expression of TUBB4A mRNA (PMID 34911549)
- [Air Pollutants results in increased abundance of [Ozone co-treated with Soot]] which results in increased expression of TUBB4B mRNA (PMID 34911549)
- [Air Pollutants results in increased abundance of [Ozone co-treated with Soot]] which results in increased expression of TUBB5 mRNA (PMID 34911549)
- [Air Pollutants results in increased abundance of Ozone] which results in increased expression of TUBB5 mRNA (PMID 34911549)
- [Air Pollutants results in increased abundance of [Ozone co-treated with Soot]] which results in increased expression of TUBB6 mRNA (PMID 34911549)
- [Air Pollutants results in increased abundance of Ozone] which results in increased expression of TUBB6 mRNA (PMID 34911549)
- [Air Pollutants results in increased abundance of [Ozone co-treated with Soot]] which results in increased expression of TUBD1 mRNA (PMID 34911549)
- [Air Pollutants results in increased abundance of Ozone] which results in increased expression of TUBD1 mRNA (PMID 34911549)
- [Air Pollutants results in increased abundance of [Ozone co-treated with Soot]] which results in increased expression of TUBE1 mRNA (PMID 34911549)
- [Air Pollutants results in increased abundance of [Ozone co-treated with Soot]] which results in increased expression of TUBG1 mRNA (PMID 34911549)
- [Air Pollutants results in increased abundance of Ozone] which results in increased expression of TUBG1 mRNA (PMID 34911549)
- [Air Pollutants results in increased abundance of Ozone] which results in decreased expression of TUBGCP6 mRNA (PMID 27106289)
- [Air Pollutants results in increased abundance of Ozone] which results in increased expression of TVP23A mRNA (PMID 34911549)
- [Air Pollutants results in increased abundance of Ozone] which results in decreased expression of TXLNB mRNA (PMID 34911549)
- [Air Pollutants results in increased abundance of [Ozone co-treated with Soot]] which results in increased expression of TXN1 mRNA (PMID 34911549)
- [Air Pollutants results in increased abundance of Ozone] which results in increased expression of TXN1 mRNA (PMID 34911549)
- [Air Pollutants results in increased abundance of [Ozone co-treated with Soot]] which results in decreased expression of TXNIP mRNA (PMID 34911549)
- [Air Pollutants results in increased abundance of Ozone] which results in decreased expression of TXNIP mRNA (PMID 27106289, 34911549)
- [Air Pollutants results in increased abundance of Ozone] which results in increased expression of TXNRD1 mRNA (PMID 34911549)
- [Air Pollutants results in increased abundance of [Ozone co-treated with Soot]] which results in increased expression of TYMS mRNA (PMID 34911549)
- [Air Pollutants results in increased abundance of Ozone] which results in increased expression of TYMS mRNA (PMID 34911549)
- [Air Pollutants results in increased abundance of [Ozone co-treated with Soot]] which results in increased expression of UAP1L1 mRNA (PMID 34911549)
- [Air Pollutants results in increased abundance of [Ozone co-treated with Soot]] which results in increased expression of UBE2C mRNA (PMID 34911549)
- [Air Pollutants results in increased abundance of Ozone] which results in increased expression of UBE2C mRNA (PMID 27106289, 34911549)
- [Air Pollutants results in increased abundance of [Ozone co-treated with Soot]] which results in increased expression of UBE2D2B mRNA (PMID 34911549)
- [Air Pollutants results in increased abundance of Ozone] which results in decreased expression of UBE2E2 mRNA (PMID 27106289)
- [Air Pollutants results in increased abundance of [Ozone co-treated with Soot]] which results in decreased expression of UBE2L6 mRNA (PMID 34911549)
- [Air Pollutants results in increased abundance of Ozone] which results in decreased expression of UBE2L6 mRNA (PMID 34911549)
- [Air Pollutants results in increased abundance of [Ozone co-treated with Soot]] which results in decreased expression of UBE2O mRNA (PMID 34911549)
- [Air Pollutants results in increased abundance of [Ozone co-treated with Soot]] which results in increased expression of UBE2S mRNA (PMID 34911549)
- [Air Pollutants results in increased abundance of [Ozone co-treated with Soot]] which results in increased expression of UBE2T mRNA (PMID 34911549)
- [Air Pollutants results in increased abundance of Ozone] which results in increased expression of UBE2T mRNA (PMID 24381131, 34911549)
- [Air Pollutants results in increased abundance of [Ozone co-treated with Soot]] which results in increased expression of UBE2U mRNA (PMID 34911549)
- [Air Pollutants results in increased abundance of [Ozone co-treated with Soot]] which results in increased expression of UBE3A mRNA (PMID 34911549)
- [Air Pollutants results in increased abundance of Ozone] which results in increased expression of UBE3B mRNA (PMID 34911549)
- [Air Pollutants results in increased abundance of Ozone] which results in decreased expression of UBN2 mRNA (PMID 34911549)
- [Air Pollutants results in increased abundance of [Ozone co-treated with Soot]] which results in decreased expression of UBR1 mRNA (PMID 34911549)
- [Air Pollutants results in increased abundance of [Ozone co-treated with Soot]] which results in increased expression of UCHL1 mRNA (PMID 34911549)
- [Air Pollutants results in increased abundance of Ozone] which results in increased expression of UCHL1 mRNA (PMID 34911549)
- [Air Pollutants results in increased abundance of [Ozone co-treated with Soot]] which results in increased expression of UCHL3 mRNA (PMID 34911549)
- [Air Pollutants results in increased abundance of Ozone] which results in increased expression of UCHL3 mRNA (PMID 34911549)
- [Air Pollutants results in increased abundance of [Ozone co-treated with Soot]] which results in increased expression of UCHL5 mRNA (PMID 34911549)
- [Air Pollutants results in increased abundance of Ozone] which results in decreased expression of UCHL5 mRNA (PMID 34911549)
- [Air Pollutants results in increased abundance of [Ozone co-treated with Soot]] which results in increased expression of UCK2 mRNA (PMID 34911549)
- [Air Pollutants results in increased abundance of Ozone] which results in increased expression of UCK2 mRNA (PMID 34911549)
- [Air Pollutants results in increased abundance of [Ozone co-treated with Soot]] which results in decreased expression of UCP1 mRNA (PMID 34911549)
- [Air Pollutants results in increased abundance of Ozone] which results in decreased expression of UCP1 mRNA (PMID 34911549)
- [Air Pollutants results in increased abundance of [Ozone co-treated with Soot]] which results in decreased expression of UCP3 mRNA (PMID 34911549)
- [Air Pollutants results in increased abundance of Ozone] which results in decreased expression of UCP3 mRNA (PMID 34911549)
- [Air Pollutants results in increased abundance of Ozone] which results in decreased expression of UGT1A6B mRNA (PMID 34911549)
- [Air Pollutants results in increased abundance of [Ozone co-treated with Soot]] which results in increased expression of UHRF1 mRNA (PMID 34911549)
- [Air Pollutants results in increased abundance of Ozone] which results in increased expression of UHRF1 mRNA (PMID 27106289, 34911549)
- [Air Pollutants results in increased abundance of [Ozone co-treated with Soot]] which results in increased expression of UMPS mRNA (PMID 34911549)
- [Air Pollutants results in increased abundance of Ozone] which results in increased expression of UMPS mRNA (PMID 34911549)
- [Air Pollutants results in increased abundance of [Ozone co-treated with Soot]] which results in decreased expression of UNC45B mRNA (PMID 34911549)
- [Air Pollutants results in increased abundance of Ozone] which results in decreased expression of UNC45B mRNA (PMID 34911549)
- [Air Pollutants results in increased abundance of [Ozone co-treated with Soot]] which results in decreased expression of UNC5C mRNA (PMID 34911549)
- [Air Pollutants results in increased abundance of [Ozone co-treated with Soot]] which results in decreased expression of UNC5D mRNA (PMID 34911549)
- [Air Pollutants results in increased abundance of [Ozone co-treated with Soot]] which results in increased expression of UNG mRNA (PMID 34911549)
- [Air Pollutants results in increased abundance of Ozone] which results in increased expression of UNG mRNA (PMID 27106289, 34911549)
- [Air Pollutants results in increased abundance of [Ozone co-treated with Soot]] which results in decreased expression of UNKL mRNA (PMID 34911549)
- [Air Pollutants results in increased abundance of Ozone] which results in increased expression of UPF1 mRNA (PMID 34911549)
- [Air Pollutants results in increased abundance of Ozone] which results in decreased expression of UPK1A mRNA (PMID 27106289)
- [Air Pollutants results in increased abundance of [Ozone co-treated with Soot]] which results in decreased expression of UPK1B mRNA (PMID 34911549)
- [Air Pollutants results in increased abundance of Ozone] which results in decreased expression of UPK1B mRNA (PMID 27106289, 34911549)
- [Air Pollutants results in increased abundance of Ozone] which results in decreased expression of UPK2 mRNA (PMID 34911549)
- [Air Pollutants results in increased abundance of Ozone] which results in decreased expression of UPK3A mRNA (PMID 27106289)
- [Air Pollutants results in increased abundance of Ozone] which results in increased expression of UPRT mRNA (PMID 34911549)
- [Air Pollutants results in increased abundance of [Ozone co-treated with Soot]] which results in decreased expression of UQCC5 mRNA (PMID 34911549)
- [Air Pollutants results in increased abundance of Ozone] which results in decreased expression of UQCC5 mRNA (PMID 34911549)
- [Air Pollutants results in increased abundance of Ozone] which results in increased expression of UQCRC2 protein (PMID 34911549)
- [Air Pollutants results in increased abundance of Soot] inhibits the reaction [[Air Pollutants results in increased abundance of Ozone] which results in increased expression of UQCRC2 protein] (PMID 34911549)
- [Air Pollutants results in increased abundance of [Ozone co-treated with Soot]] which results in increased expression of UQCRQ mRNA (PMID 34911549)
- [Air Pollutants results in increased abundance of [Ozone co-treated with Soot]] which results in decreased expression of USHBP1 mRNA (PMID 34911549)
- [Air Pollutants results in increased abundance of [Ozone co-treated with Soot]] which results in decreased expression of USP11 mRNA (PMID 34911549)
- [Air Pollutants results in increased abundance of [Ozone co-treated with Soot]] which results in increased expression of USP43 mRNA (PMID 34911549)
- [Air Pollutants results in increased abundance of [Ozone co-treated with Soot]] which results in increased expression of USP49 mRNA (PMID 34911549)
- [Air Pollutants results in increased abundance of Ozone] which results in increased expression of USP49 mRNA (PMID 34911549)
- [Air Pollutants results in increased abundance of [Ozone co-treated with Soot]] which affects the expression of UVSSA mRNA (PMID 34911549)
- [Air Pollutants results in increased abundance of Ozone] which results in increased expression of UVSSA mRNA (PMID 34911549)
- [Air Pollutants results in increased abundance of [Ozone co-treated with Soot]] which results in increased expression of UXS1 mRNA (PMID 34911549)
- [Air Pollutants results in increased abundance of Ozone] which results in increased expression of UXS1 mRNA (PMID 34911549)
- [Air Pollutants results in increased abundance of [Ozone co-treated with Soot]] which results in decreased expression of VAMP2 mRNA (PMID 34911549)
- [Air Pollutants results in increased abundance of Ozone] which results in decreased expression of VAMP2 mRNA (PMID 34911549)
- [Air Pollutants results in increased abundance of Ozone] which results in increased expression of VAPB mRNA (PMID 34911549)
- [Air Pollutants results in increased abundance of [Ozone co-treated with Soot]] which results in decreased expression of VAV3 mRNA (PMID 34911549)
- [Air Pollutants results in increased abundance of [Ozone co-treated with Soot]] which results in increased expression of VCAN mRNA (PMID 34911549)
- [Air Pollutants results in increased abundance of Ozone] which results in increased expression of VCAN mRNA (PMID 27106289, 34911549)
- [Air Pollutants results in increased abundance of [Ozone co-treated with Soot]] which results in increased expression of VCF2 mRNA (PMID 34911549)
- [Air Pollutants results in increased abundance of [Ozone co-treated with Soot]] which results in decreased expression of VEGFA mRNA (PMID 34911549)
- [Air Pollutants results in increased abundance of [Ozone co-treated with Soot]] which results in decreased expression of VEGFD mRNA (PMID 34911549)
- [Air Pollutants results in increased abundance of Ozone] which results in decreased expression of VEGFD mRNA (PMID 34911549)
- [Air Pollutants results in increased abundance of [Ozone co-treated with Soot]] which results in increased expression of VEPH1 mRNA (PMID 34911549)
- [Air Pollutants results in increased abundance of Ozone] which results in increased expression of VEPH1 mRNA (PMID 27106289, 34911549)
- [Air Pollutants results in increased abundance of Ozone] which results in increased expression of VEZT mRNA (PMID 34911549)
- [Air Pollutants results in increased abundance of [Ozone co-treated with Soot]] which results in decreased expression of VGLL4 mRNA (PMID 34911549)
- [Air Pollutants results in increased abundance of [Ozone co-treated with Soot]] which results in increased expression of VILL mRNA (PMID 34911549)
- [Air Pollutants results in increased abundance of [Ozone co-treated with Soot]] which results in decreased expression of VIPR1 mRNA (PMID 34911549)
- [Air Pollutants results in increased abundance of [Ozone co-treated with Soot]] which results in decreased expression of VIPR2 mRNA (PMID 34911549)
- [Air Pollutants results in increased abundance of Ozone] which results in increased expression of VKORC1L1 mRNA (PMID 34911549)
- [Air Pollutants results in increased abundance of [Ozone co-treated with Soot]] which results in decreased expression of VLDLR mRNA (PMID 34911549)
- [Air Pollutants results in increased abundance of Ozone] which results in decreased expression of VLDLR mRNA (PMID 27106289)
- [Air Pollutants results in increased abundance of Ozone] which results in increased expression of VMN1R16 mRNA (PMID 27106289)
- [Air Pollutants results in increased abundance of Ozone] which results in increased expression of VMN1R17 mRNA (PMID 27106289)
- [Air Pollutants results in increased abundance of Ozone] which results in decreased expression of VMN1R171 mRNA (PMID 27106289)
- [Air Pollutants results in increased abundance of Ozone] which results in increased expression of VMN1R188 mRNA (PMID 27106289)
- [Air Pollutants results in increased abundance of Ozone] which results in decreased expression of VMN1R236 mRNA (PMID 27106289)
- [Air Pollutants results in increased abundance of Ozone] which results in decreased expression of VMN1R85 mRNA (PMID 27106289)
- [Air Pollutants results in increased abundance of Ozone] which results in decreased expression of VMN2R90 mRNA (PMID 27106289)
- [Air Pollutants results in increased abundance of [Ozone co-treated with Soot]] which results in increased expression of VMP1 mRNA (PMID 34911549)
- [Air Pollutants results in increased abundance of [Ozone co-treated with Soot]] which results in decreased expression of VNN1 mRNA (PMID 34911549)
- [Air Pollutants results in increased abundance of Ozone] which results in decreased expression of VNN1 mRNA (PMID 34911549)
- [Air Pollutants results in increased abundance of Ozone] which results in increased expression of VPS13A mRNA (PMID 34911549)
- [Air Pollutants results in increased abundance of Ozone] which results in decreased expression of VPS13D mRNA (PMID 34911549)
- [Air Pollutants results in increased abundance of [Ozone co-treated with Soot]] which results in increased expression of VRK1 mRNA (PMID 34911549)
- [Air Pollutants results in increased abundance of [Ozone co-treated with Soot]] which results in increased expression of VSIG1 mRNA (PMID 34911549)
- [Air Pollutants results in increased abundance of [Ozone co-treated with Soot]] which results in decreased expression of VSNL1 mRNA (PMID 34911549)
- [Air Pollutants results in increased abundance of [Ozone co-treated with Soot]] which results in increased expression of VTCN1 mRNA (PMID 34911549)
- [Air Pollutants results in increased abundance of [Ozone co-treated with Soot]] which results in decreased expression of VTN mRNA (PMID 34911549)
- [Air Pollutants results in increased abundance of Ozone] which results in decreased expression of VTN mRNA (PMID 34911549)
- [Air Pollutants results in increased abundance of Ozone] which results in decreased expression of VWF mRNA (PMID 34911549)
- [Air Pollutants results in increased abundance of [Ozone co-treated with Soot]] which results in decreased expression of WASF3 mRNA (PMID 34911549)
- [Air Pollutants results in increased abundance of Ozone] which results in decreased expression of WASF3 mRNA (PMID 27106289, 34911549)
- [Air Pollutants results in increased abundance of [Ozone co-treated with Soot]] which results in decreased expression of WDFY1 mRNA (PMID 34911549)
- [Air Pollutants results in increased abundance of [Ozone co-treated with Soot]] which results in increased expression of WDHD1 mRNA (PMID 34911549)
- [Air Pollutants results in increased abundance of Ozone] which results in increased expression of WDHD1 mRNA (PMID 34911549)
- [Air Pollutants results in increased abundance of Ozone] which results in decreased expression of WDR3 mRNA (PMID 34911549)
- [Air Pollutants results in increased abundance of Ozone] which results in increased expression of WDR36 mRNA (PMID 34911549)
- [Air Pollutants results in increased abundance of Ozone] which results in decreased expression of WDR38 mRNA (PMID 27106289)
